Causal activity model. Organism: Homo sapiens.

1. hormone activity, enabled by GDF15 [PMID 31535977, PMID 38092039]
   input: GFRAL [PMID 31535977]
   occurs in: extracellular region [PMID 38092039]
   part of: GDF15-GFRAL signaling pathway [PMID 31535977]
   directly positively regulates (+) step 3 (GFRAL glial cell-derived neurotrophic factor receptor activity) [PMID 31535977, PMID 38092039]
2. metalloendopeptidase activity, enabled by MMP14 [PMID 35177851]
   input: GFRAL [PMID 35177851]
   occurs in: plasma membrane [PMID 15351710]
   part of: protein catabolic process (part of negative regulation of GDF15-GFRAL signaling pathway) [PMID 35177851]
   directly negatively regulates (-) step 3 (GFRAL glial cell-derived neurotrophic factor receptor activity) [PMID 35177851]
3. glial cell-derived neurotrophic factor receptor activity, enabled by GFRAL [PMID 31535977]
   input: RET [PMID 31535977]
   occurs in: plasma membrane [PMID 28953886]
   part of: GDF15-GFRAL signaling pathway [PMID 31535977]
   directly positively regulates (+) step 4 (RET transmembrane receptor protein tyrosine kinase activity) [PMID 31535977]
4. transmembrane receptor protein tyrosine kinase activity, enabled by RET [PMID 24560924]
   occurs in: plasma membrane [PMID 19823924, PMID 28953886]
   part of: GDF15-GFRAL signaling pathway [PMID 31535977]

Gene products: GDF15, GFRAL, MMP14, RET

Model: Inhibition of the GDF15-GFRAL aversive signaling pathway following cleavage of GFRAL by MMP14 (Human).